Organism: Escherichia coli K-12

Components:
- magnesium(2+) (CHEBI:18420), 1 copy
- the complex RuvAB Holliday junction DNA helicase complex (CPX-5124)
- ruvC (Crossover junction endodeoxyribonuclease RuvC, UniProt P0A814), 1 copy

All protein subunits: ruvA, ruvB, ruvC
EC: 3.1.22.4
Evidence: physical interaction evidence used in manual assertion (ECO:0000353); intact:EBI-25299230

Complex: RuvABC Holliday junction resolvase complex
Complex Portal accession: CPX-5125
Also called: RuvABC Holliday junction resolvasome complex

Catalyzes the final resolution of branch migration, the process by which base pairs on homologous DNA strands are consecutively exchanged at a Holliday junction, moving the branch point up or down the DNA sequence. RuvAB (CPX-5124) is an ATP-dependent helicase that unwinds the duplex DNA. RuvC protein binds to the RuvAB complex and cleaves Holliday junctions by introducing symmetrically opposed nicks in strands of like polarity, at or near the junction. To ensure that both strands of the junction are cleaved before the enzyme dissociates, the rate of second-strand cleavage is accelerated by several orders of magnitude compared to the first. The removal of these four-way DNA intermediates during late-stage recombination is crucial for chromosome segregation.

Gene Ontology: recombinational repair (GO:0000725); four-way junction DNA binding (GO:0000400); crossover junction endodeoxyribonuclease activity (GO:0008821); Holliday junction resolvase complex (GO:0048476)